Thiamine diphosphate biosynthesis in Bacillus licheniformis (strain ATCC 14580 / DSM 13 / JCM 2505 / CCUG 7422 / NBRC 12200 / NCIMB 9375 / NCTC 10341 / NRRL NRS-1264 / Gibson 46)

Class: Cofactor biosynthesis

Member: Phosphomethylpyrimidine synthase, gene thiC (BLi00940), UniProt Q65M65, EC 4.1.99.17
  5-amino-1-(5-phospho-beta-D-ribosyl)imidazole + S-adenosyl-L-methionine = 4-amino-2-methyl-5-(phosphooxymethyl)pyrimidine + CO + 5'-deoxyadenosine + formate + L-methionine + 3 H(+) [RHEA:24840]
  Cofactors: [4Fe-4S] cluster
  Evidence for the pathway: by sequence model
Member: Thiazole synthase, gene thiG (BLi01263), UniProt Q65L94, EC 2.8.1.10
  [ThiS sulfur-carrier protein]-C-terminal-Gly-aminoethanethioate + 2-iminoacetate + 1-deoxy-D-xylulose 5-phosphate = [ThiS sulfur-carrier protein]-C-terminal Gly-Gly + 2-[(2R,5Z)-2-carboxy-4-methylthiazol-5(2H)-ylidene]ethyl phosphate + 2 H2O + H(+) [RHEA:26297]
  Location: Cytoplasm
  Evidence for the pathway: by sequence model
Member: Probable tRNA sulfurtransferase, gene thiI (BLi03100), UniProt Q65G52, EC 2.8.1.4
  [ThiI sulfur-carrier protein]-S-sulfanyl-L-cysteine + a uridine in tRNA + 2 reduced [2Fe-2S]-[ferredoxin] + ATP + H(+) = [ThiI sulfur-carrier protein]-L-cysteine + a 4-thiouridine in tRNA + 2 oxidized [2Fe-2S]-[ferredoxin] + AMP + diphosphate [RHEA:24176]
  [ThiS sulfur-carrier protein]-C-terminal Gly-Gly-AMP + S-sulfanyl-L-cysteinyl-[cysteine desulfurase] + AH2 = [ThiS sulfur-carrier protein]-C-terminal-Gly-aminoethanethioate + L-cysteinyl-[cysteine desulfurase] + A + AMP + 2 H(+) [RHEA:43340]
  Location: Cytoplasm
  Evidence for the pathway: by sequence model

Sub-pathway: 4-methyl-5-(2-phosphoethyl)-thiazole from 5-(2-hydroxyethyl)-4-methylthiazole
Step 1 of 1: Hydroxyethylthiazole kinase, gene thiM (BLi04052), UniProt Q65DJ9, EC 2.7.1.50
  5-(2-hydroxyethyl)-4-methylthiazole + ATP = 4-methyl-5-(2-phosphooxyethyl)-thiazole + ADP + H(+) [RHEA:24212]
  Cofactors: Mg(2+)
  Function: Catalyzes the phosphorylation of the hydroxyl group of 4-methyl-5-beta-hydroxyethylthiazole (THZ).
  Evidence for the pathway: by sequence model

Sub-pathway: thiamine phosphate from 4-amino-2-methyl-5-diphosphomethylpyrimidine and 4-methyl-5-(2-phosphoethyl)-thiazole
Step 1 of 1: Thiamine-phosphate synthase, gene thiE (BLi04051), UniProt Q65DK0, EC 2.5.1.3
  2-[(2R,5Z)-2-carboxy-4-methylthiazol-5(2H)-ylidene]ethyl phosphate + 4-amino-2-methyl-5-(diphosphooxymethyl)pyrimidine + 2 H(+) = thiamine phosphate + CO2 + diphosphate [RHEA:47844]
  2-(2-carboxy-4-methylthiazol-5-yl)ethyl phosphate + 4-amino-2-methyl-5-(diphosphooxymethyl)pyrimidine + 2 H(+) = thiamine phosphate + CO2 + diphosphate [RHEA:47848]
  4-methyl-5-(2-phosphooxyethyl)-thiazole + 4-amino-2-methyl-5-(diphosphooxymethyl)pyrimidine + H(+) = thiamine phosphate + diphosphate [RHEA:22328]
  Cofactors: Mg(2+)
  Evidence for the pathway: by sequence model
